Phosphatase: PPM1M (protein phosphatase, Mg2+/Mn2+ dependent 1M)
Species: Homo sapiens
Database: DEPOD

Protein substrates and sites (1):
- IKBKB (inhibitor of nuclear factor kappa B kinase subunit beta): (in vitro and in vivo); PMID 19594441
